CPEB4: innate immunity interactions
Curated in InnateDB. Organism: Homo sapiens.

- BMI1 interacts with CPEB4 (physical association). coimmunoprecipitation, epithelial cell, prostate gland, PMID 24457600; affinity chromatography technology, PMID 24457600